MNXR110084: GDP-D-mannose:D-Man-alpha-(1->3)-D-Man-beta-(1->4)-D-GlcNAc-beta-(1->4)-D-GlcNAc-diphosphodolichol alpha-6-mannosyltransferase

Reaction: GDP + G00005 = G00004 + GDP-D-mannose
Not balanced or not checked.
Compounds:
- GDP (MNXM1103287; keggG:G10620)
- G00005 (MNXM9296; keggG:G00005)
- G00004 (MNXM726448; keggG:G00004)
- GDP-D-mannose (MNXM731352; keggG:G10614)
EC numbers: 2.4.1.257 (GDP-Man:Man2GlcNAc2-PP-dolichol alpha-1,6-mannosyltransferase)

The same reaction in each source database:
- KEGG R06238 (GDP-D-mannose:D-Man-alpha-(1->3)-D-Man-beta-(1->4)-D-GlcNAc-beta-(1->4)-D-GlcNAc-diphosphodolichol alpha-6-mannosyltransferase): GDP-D-mannose + G00004 <=> GDP + G00005
